Relations of Homo sapiens SV2B in Comparative Toxicogenomics Database, through Pathway Commons
Gene-to-gene relations here were derived automatically, often by joining two papers through a shared chemical. They need not mean that one gene acts on the other.

SV2B is affected by 17beta-estradiol [PMID 31614463]; CGP 52608 [PMID 28238834]; Licochalcone B [PMID 33647349]; N(alpha)-methyl-L-tryptophan [PMID 31054353]; Resveratrol [PMID 23557933]; S-(1,2-dichlorovinyl)-L-cysteine [PMID 35811015]; acrylamide [PMID 32763439]; aflatoxin B1 [PMID 27153756]; benzo[a]pyrene [PMID 27901495]; butanal [PMID 26079696]; fonofos [PMID 22847954]; lead(0) [PMID 28903495]; lipopolysaccharide [PMID 35811015]; paracetamol [PMID 26690555]; parathion [PMID 22847954]; sodium arsenite [PMID 29301061, 34032870]; sulforaphane [PMID 31838189]; terbufos [PMID 22847954]; valproic acid [PMID 28001369].
SV2B is in a complex with RORA.